Organism: Legionella pneumophila (strain Corby)

Sub-pathway: malonyl-CoA from acetyl-CoA
Step 1 of 1: Acetyl-coenzyme A carboxylase carboxyl transferase subunit alpha, gene accA (LPC_2507), UniProt A5IGC4, EC 2.1.3.15
  N(6)-carboxybiotinyl-L-lysyl-[protein] + acetyl-CoA = N(6)-biotinyl-L-lysyl-[protein] + malonyl-CoA [RHEA:54728]
  Location: Cytoplasm
  Evidence for the pathway: by sequence model

Pathway: malonyl-CoA biosynthesis (lipid metabolism) in Legionella pneumophila (strain Corby).
